Disease: Tinea versicolor
KEGG disease H01334
Also called: Pityriasis versicolor
Category: Fungal infectious disease

Tinea versicolor, also known as pityriasis versicolor, dermatomycosis furfuracea and tinea flava, is caused by Malassezia species which are naturally found on the skin surfaces of many animals, including humans. Patients with tinea versicolor most commonly have multiple macules or patches on the trunk, with skip regions of normal skin in between. In addition, it is estimated that these species cause most skin disease in humans, including the most common cause of atopic dermatitis and seborrhoeic dermatitis.

Pathogens:
* Malassezia globosa
* Malassezia furfur

Drugs:
* Ketoconazole
* Sulconazole nitrate
* Oxiconazole nitrate
* Selenium sulfide
* Ciclopirox olamine
* Butenafine hydrochloride

Classification:
* Human diseases in ICD-11 classification > 01 Certain infectious or parasitic diseases > Mycoses > 1F2D  Non-dermatophyte superficial dermatomycoses
* Genome-based classification of infectious diseases > Fungal infections (mycosis) > Infections caused by basidiomycetes

Cross-references:
* ICD-11: 1F2D.0
* MeSH: D014010
* MedlinePlus: 001465

References:
* Morishita N et al. Molecular analysis of malassezia microflora from patients with pityriasis versicolor. Mycopathologia 161:61-5 (2006) PMID:16463088 [description pathogen]
* Sunenshine PJ et al. Tinea versicolor. Int J Dermatol 37:648-55 (1998) PMID:9762812
* Kim D et al. Functional expression and characterization of CYP51 from dandruff-causing Malassezia globosa. FEMS Yeast Res 11:80-7 (2011) PMID:21114623 [drug]
